DUMP biosynthesis in Bordetella avium (strain 197N)

Class: Pyrimidine metabolism

Sub-pathway: dUMP from dCTP (dUTP route)
Step 1 of 2: dCTP deaminase, gene dcd (BAV0477), UniProt Q2KYR0, EC 3.5.4.13
  dCTP + H2O + H(+) = dUTP + NH4(+) [RHEA:22680]
  Function: Catalyzes the deamination of dCTP to dUTP.
  Evidence for the pathway: by sequence model
Step 2 of 2: Deoxyuridine 5'-triphosphate nucleotidohydrolase, gene dut (BAV1402), UniProt Q2L2L5, EC 3.6.1.23
  dUTP + H2O = dUMP + diphosphate + H(+) [RHEA:10248]
  Cofactors: Mg(2+)
  Evidence for the pathway: by sequence model
